Reaction: (6S)-5,6,7,8-tetrahydrofolate (MNXM1103936) + trimethylsulfonium (MNXM2438) = (6S)-5-methyl-5,6,7,8-tetrahydrofolate (MNXM1363963) + H(+) (MNXM1) + dimethyl sulfide (MNXM444)
Mass and charge balanced.
Compounds:
- (6S)-5,6,7,8-tetrahydrofolate (MNXM1103936; chebi:57453), C19H21N7O6, charge -2, SMILES NC1=NC2=C(N[C@@H](CNC3=CC=C(C(=O)N[C@@H](CCC(=O)[O-])C(=O)[O-])C=C3)CN2)C(=O)N1
- trimethylsulfonium (MNXM2438; chebi:17434), C3H9S, charge 1, SMILES C[S+](C)C
- (6S)-5-methyl-5,6,7,8-tetrahydrofolate (MNXM1363963; chebi:18608), C20H23N7O6, charge -2, SMILES CN1C2=C(N=C(N)NC2=O)NC[C@@H]1CNC1=CC=C(C(=O)N[C@@H](CCC(=O)[O-])C(=O)[O-])C=C1
- H(+) (MNXM1; mnx:PROTON), H, charge 1, SMILES [H+]
- dimethyl sulfide (MNXM444; chebi:17437), C2H6S, charge 0, SMILES CSC

The same reaction in each source database:
- KEGG: Trimethylsulfonium + Tetrahydrofolate <=> Dimethyl sulfide + 5-Methyltetrahydrofolate
- Rhea: trimethylsulfonium + (6S)-5,6,7,8-tetrahydrofolate = dimethyl sulfide + (6S)-5-methyl-5,6,7,8-tetrahydrofolate + H(+)
- ModelSEED: Tetrahydrofolate + Trimethylsulfonium = H+ + 5-Methyltetrahydrofolate + Methyl sulfide

Names: trimethylsulfonium:tetrahydrofolate N-methyltransferase; Trimethylsulfonium:tetrahydrofolate N-methyltransferase; R02573; Trimethylsulfonium--tetrahydrofolate N-methyltransferase; trimethylsulfonium-tetrahydrofolate N-methyltransferase; trimethylsulfonium-tetrahydrofolate methyltransferase; rxn39_v; trimethylsulfonium--tetrahydrofolate N-methyltransferase
EC numbers: 2.1.1.19 (trimethylsulfonium--tetrahydrofolate N-methyltransferase)
Source identifiers: KEGG R02573, Rhea 13693, ModelSEED rxn01875, ModelSEED rxn32702
MetaNetX MNXR107588
